A compound

Properties:
Formula: C8H8O4
Exact mass: 168.0423
Mol weight: 168.15

This compound is 2,6-Dimethoxybenzoquinone.
KEGG compound C10331
Also called: 2,6-Dimetoxy-p-benzoquinone

Cross-references:
CAS: 530-55-2
PubChem: 12517
ChEBI: 27651
KNApSAcK: C00000258
PDB-CCD: KIA[PDBj]
J-GLOBAL: J6.704K
